LGI2: innate immunity interactions
Curated in InnateDB. Organism: Homo sapiens.

LGI2 interacts with CREB1 (physical association; LGI2 dna). chromatin immunoprecipitation array, lymphocyte, chronic myeloid leukemia cell line, PMID 18160048